Left side:
- 2,4,6-trinitrotoluene: CHEBI:46053; formula C7H5N3O6, charge 0; SMILES Cc1c([N+](=O)[O-])cc([N+](=O)[O-])cc1[N+](=O)[O-]
- 2 x NADH [NADH(2−)]: CHEBI:57945; formula C21H27N7O14P2, charge -2; SMILES NC(=O)C1=CN([C@@H]2O[C@H](COP(=O)([O-])OP(=O)([O-])OC[C@H]3O[C@@H](n4cnc5c(N)ncnc54)[C@H](O)[C@@H]3O)[C@@H](O)[C@H]2O)C=CC1
- 2 x H(+) [hydron]: CHEBI:15378; formula H, charge 1; SMILES [H+]
Right side:
- 2-hydroxylamino-4,6-dinitrotoluene: CHEBI:19644; formula C7H7N3O5, charge 0; SMILES Cc1c(NO)cc([N+](=O)[O-])cc1[N+](=O)[O-]
- H2O [water]: CHEBI:15377; formula H2O, charge 0; SMILES O
- 2 x NAD(+) [NAD(1−)]: CHEBI:57540; formula C21H26N7O14P2, charge -1; SMILES NC(=O)c1ccc[n+]([C@@H]2O[C@H](COP(=O)([O-])OP(=O)([O-])OC[C@H]3O[C@@H](n4cnc5c(N)ncnc54)[C@H](O)[C@@H]3O)[C@@H](O)[C@H]2O)c1
Reaction SMILES (left to right): CC1=C([N+](=O)[O-])C=C([N+](=O)[O-])C=C1[N+](=O)[O-].NC(=O)C1=CN([C@@H]2O[C@H](COP(=O)([O-])OP(=O)([O-])OC[C@H]3O[C@@H](N4C=NC5=C4N=CN=C5N)[C@H](O)[C@@H]3O)[C@@H](O)[C@H]2O)C=CC1.NC(=O)C1=CN([C@@H]2O[C@H](COP(=O)([O-])OP(=O)([O-])OC[C@H]3O[C@@H](N4C=NC5=C4N=CN=C5N)[C@H](O)[C@@H]3O)[C@@H](O)[C@H]2O)C=CC1.[H+].[H+]>>CC1=C([N+](=O)[O-])C=C([N+](=O)[O-])C=C1NO.NC(=O)C1=CC=C[N+]([C@@H]2O[C@H](COP(=O)([O-])OP(=O)([O-])OC[C@H]3O[C@@H](N4C=NC5=C4N=CN=C5N)[C@H](O)[C@@H]3O)[C@@H](O)[C@H]2O)=C1.NC(=O)C1=CC=C[N+]([C@@H]2O[C@H](COP(=O)([O-])OP(=O)([O-])OC[C@H]3O[C@@H](N4C=NC5=C4N=CN=C5N)[C@H](O)[C@@H]3O)[C@@H](O)[C@H]2O)=C1.[H]O[H]
Status: approved, chemically balanced.

Enzymes curated in Swiss-Prot (1 proteins, 1 organisms):
- Aliivibrio fischeri (Vibrio fischeri): Major NAD(P)H-flavin oxidoreductase (P46072; experimental; PMID:11916686)

Literature: PMID:11916686

These participants make up RHEA:80091: 2,4,6-trinitrotoluene + 2 NADH + 2 H(+) = 2-hydroxylamino-4,6-dinitrotoluene + 2 NAD(+) + H2O
Cross-references: KEGG R08042
